4,4'-methanol-bisbenzonitrile
Homo sapiens, Comparative Toxicogenomics Database, MeSH C543441

Interactions in context:
- CYP2A6 gene polymorphism affects the chemical synthesis of 4,4'-methanol-bisbenzonitrile (PMID 19845430)
- CYP2A6 protein results in increased chemical synthesis of 4,4'-methanol-bisbenzonitrile (PMID 19845430)
- CYP3A4 protein results in increased chemical synthesis of 4,4'-methanol-bisbenzonitrile (PMID 19845430)

Effects on cell and tissue processes:
- [Ketoconazole results in decreased xenobiotic metabolic process] which results in decreased chemical synthesis of 4,4'-methanol-bisbenzonitrile, in Microsomes, Liver (PMID 19845430)
- [Methoxsalen results in decreased xenobiotic metabolic process] which results in decreased chemical synthesis of 4,4'-methanol-bisbenzonitrile, in Microsomes, Liver (PMID 19845430)
